RHEA:59084: 2-O-(beta-D-mannosyl)-bis(myo-inositol) 1,3'-phosphate + GDP-alpha-D-mannose = 2-O-(beta-D-mannosyl-(1->2)-beta-D-mannosyl)-bis(myo-inositol) 1,3'-phosphate + GDP + H(+)

Participants:
- 2-O-(beta-D-mannosyl)-bis(myo-inositol) 1,3'-phosphate [2-O-(β-D-mannosyl)-bis(myo-inositol) 1,3'-phosphate]: CHEBI:142888; formula C18H32O19P, charge -1; SMILES O=P([O-])(O[C@@H]1[C@H](O)[C@H](O)[C@@H](O)[C@H](O)[C@H]1O)O[C@@H]1[C@@H](O)[C@H](O)[C@@H](O)[C@H](O)[C@@H]1O[C@H]1O[C@H](CO)[C@@H](O)[C@H](O)[C@@H]1O
- GDP-alpha-D-mannose [GDP-α-D-mannose(2−)]: CHEBI:57527; formula C16H23N5O16P2, charge -2; SMILES Nc1nc2c(ncn2[C@@H]2O[C@H](COP(=O)([O-])OP(=O)([O-])O[C@H]3O[C@H](CO)[C@@H](O)[C@H](O)[C@@H]3O)[C@@H](O)[C@H]2O)c(=O)[nH]1
- 2-O-(beta-D-mannosyl-(1->2)-beta-D-mannosyl)-bis(myo-inositol) 1,3'-phosphate [2-O-(β-D-mannosyl-(1→2)-β-D-mannosyl)-bis(myo-inositol) 1,3'-phosphate]: CHEBI:142887; formula C24H42O24P, charge -1; SMILES O=P([O-])(O[C@@H]1[C@H](O)[C@H](O)[C@@H](O)[C@H](O)[C@H]1O)O[C@@H]1[C@@H](O)[C@H](O)[C@@H](O)[C@H](O)[C@@H]1O[C@H]1O[C@H](CO)[C@@H](O)[C@H](O)[C@@H]1O[C@H]1O[C@H](CO)[C@@H](O)[C@H](O)[C@@H]1O
- GDP [GDP(3−)]: CHEBI:58189; formula C10H12N5O11P2, charge -3; SMILES Nc1nc2c(ncn2[C@@H]2O[C@H](COP(=O)([O-])OP(=O)([O-])[O-])[C@@H](O)[C@H]2O)c(=O)[nH]1
- H(+) [hydron]: CHEBI:15378; formula H, charge 1; SMILES [H+]
Reaction SMILES (left to right): O=P([O-])(O[C@@H]1[C@H](O)[C@H](O)[C@@H](O)[C@H](O)[C@H]1O)O[C@@H]1[C@@H](O)[C@H](O)[C@@H](O)[C@H](O)[C@@H]1O[C@H]1O[C@H](CO)[C@@H](O)[C@H](O)[C@@H]1O.NC1=NC2=C(N=CN2[C@@H]2O[C@H](COP(=O)([O-])OP(=O)([O-])O[C@H]3O[C@H](CO)[C@@H](O)[C@H](O)[C@@H]3O)[C@@H](O)[C@H]2O)C(=O)N1>>O=P([O-])(O[C@@H]1[C@H](O)[C@H](O)[C@@H](O)[C@H](O)[C@H]1O)O[C@@H]1[C@@H](O)[C@H](O)[C@@H](O)[C@H](O)[C@@H]1O[C@H]1O[C@H](CO)[C@@H](O)[C@H](O)[C@@H]1O[C@H]1O[C@H](CO)[C@@H](O)[C@H](O)[C@@H]1O.NC1=NC2=C(N=CN2[C@@H]2O[C@H](COP(=O)([O-])OP(=O)([O-])[O-])[C@@H](O)[C@H]2O)C(=O)N1.[H+]
Status: approved, chemically balanced.
Cross-references: MetaCyc RXN-19966
Comment: RHEA:59080 part of RHEA:59076

Enzymes curated in Swiss-Prot (2 proteins, 2 organisms):
- Thermotoga maritima (strain ATCC 43589 / DSM 3109 / JCM 10099 / NBRC 100826 / MSB8): mds, GDP-mannose:di-myo-inositol-1,3'-phosphate beta-1,2-mannosyltransferase (Q9WYJ4; experimental; PMID:19648237)
- Aquifex aeolicus (strain VF5): mds, GDP-mannose:di-myo-inositol-1,3'-phosphate beta-1,2-mannosyltransferase (O67214; by similarity)

Literature: PMID:19648237
